UDP-glucuronosyltransferase 1-4 (UGT1A4, UniProt P22310)

Organism: Homo sapiens
EC: 2.4.1.17

Reactions catalysed
Nicotine + Uridine diphosphate glucuronic acid => Nicotine glucuronide + Uridine 5'-diphosphate
Cotinine + Uridine diphosphate glucuronic acid => Cotinine glucuronide + Uridine 5'-diphosphate
Tamoxifen + Uridine diphosphate glucuronic acid => Tamoxifen-N-glucuronide + Uridine 5'-diphosphate
4-Hydroxytamoxifen + Uridine diphosphate glucuronic acid => 4-Hydroxytamoxifen-N-glucuronide + Uridine 5'-diphosphate
4-Hydroxytamoxifen + Uridine diphosphate glucuronic acid => 4-Hydroxytamoxifen-O-glucuronide + Uridine 5'-diphosphate
Hydroxyphenytoin + Uridine diphosphate glucuronic acid => 4-Hydroxyphenytoin glucuronide + Uridine 5'-diphosphate
Valproic acid + Uridine diphosphate glucuronic acid => Valproic acid glucuronide + Uridine 5'-diphosphate

Function
UDPGT is of major importance in the conjugation and subsequent elimination of potentially toxic xenobiotics and endogenous compounds. This isoform glucuronidates bilirubin IX-alpha to form both the IX-alpha-C8 and IX-alpha-C12 monoconjugates and diconjugate.